A drug

## Properties
- Formula: C9H13NO3
- Exact mass: 183.0895
- Mol weight: 183.20

## Efficacy
- Bronchodilator, Vasoconstrictor, Adrenergic receptor agonist

## Diseases
- Anaphylaxis

## Targets
- ADRA1
- ADRA2
- ADRB

## Pathways of the targets
- Calcium signaling pathway (hsa04020)
- cGMP-PKG signaling pathway (hsa04022)
- cAMP signaling pathway (hsa04024)
- Neuroactive ligand-receptor interaction (hsa04080)
- Adrenergic signaling in cardiomyocytes (hsa04261)
- Vascular smooth muscle contraction (hsa04270)
- Salivary secretion (hsa04970)

## Metabolism
- Enzyme: COMT, MAO

## Class
- Cardiovascular agent
- DG01703  Cardiotonic
- DG01699  Catecholamine cardiotonic
- DG01456  Adrenergic receptor agonist
- DG01951  Catecholamine adrenergic receptor agonist
- Metabolizing enzyme substrate
- DG01592  COMT substrate
- DG02917  MAO substrate

This drug is Epinephrine (USP/INN).
KEGG drug D00095
Also called: Adrenaline (JP18); Adrenalin (TN); Auvi-q (TN); Epipen (TN)

## Products
- ADRENALIN (ENDO USA), ADRENALIN (EPINEPHRINE IN SODIUM CHLORIDE) (Endo USA), ADRENALIN (EPINEPHRINE) (HF Acquisition Co LLC), ADRENALIN (Endo USA), ADRENALIN (Endo USA), ADRENALIN (Henry Schein), ADRENALIN (Medical Purchasing Solutions), ADRENALIN (REMEDYREPACK), ADRENALIN VIALS (Sina Health), ADRENALIN(R) (HF Acquisition Co LLC), AUVI-Q (HF Acquisition Co LLC), AUVI-Q (HF Acquisition Co LLC), AUVI-Q (HF Acquisition Co LLC), AUVI-Q (Medical Purchasing Solutions), AUVI-Q (Medical Purchasing Solutions), AUVI-Q (Medical Purchasing Solutions), AUVI-Q (Medical Purchasing Solutions), AUVI-Q (kaleo), CERTA DOSE EPINEPHRINE CONVENIENCE KIT (CD Acquisitions), EPINEPHRINE (A-S Medication Solutions), EPINEPHRINE (A-S Medication Solutions), EPINEPHRINE (BPI Labs), EPINEPHRINE (BPI Labs), EPINEPHRINE (BPI Labs), EPINEPHRINE (BPI Labs), EPINEPHRINE (Fresenius Kabi USA), EPINEPHRINE (HF Acquisition Co LLC), EPINEPHRINE (HF Acquisition Co LLC), EPINEPHRINE (HF Acquisition Co LLC), EPINEPHRINE (HF Acquisition Co LLC), EPINEPHRINE (HF Acquisition Co LLC), EPINEPHRINE (Henry Schein), EPINEPHRINE (Henry Schein), EPINEPHRINE (Hospira), EPINEPHRINE (International Medication Systems), EPINEPHRINE (Medical Purchasing Solutions), EPINEPHRINE (Medical Purchasing Solutions), EPINEPHRINE (Medical Purchasing Solutions), EPINEPHRINE (ProPharma Distribution), EPINEPHRINE (REMEDYREPACK), EPINEPHRINE (REMEDYREPACK), EPINEPHRINE (REMEDYREPACK), EPINEPHRINE (Viatris Specialty LLC), EPINEPHRINE CONVENIENCE KIT (HF Acquisition Co LLC), EPIPEN (Asclemed USA), NEFFY (ARS Pharmaceuticals Operations), NEFFY (Medical Purchasing Solutions)

## Classification
- Anatomical Therapeutic Chemical (ATC) classification > A ALIMENTARY TRACT AND METABOLISM > A01 STOMATOLOGICAL PREPARATIONS > A01A STOMATOLOGICAL PREPARATIONS > A01AD Other agents for local oral treatment > A01AD01 Epinephrine
- Anatomical Therapeutic Chemical (ATC) classification > B BLOOD AND BLOOD FORMING ORGANS > B02 ANTIHEMORRHAGICS > B02B VITAMIN K AND OTHER HEMOSTATICS > B02BC Local hemostatics > B02BC09 Epinephrine
- Anatomical Therapeutic Chemical (ATC) classification > C CARDIOVASCULAR SYSTEM > C01 CARDIAC THERAPY > C01C CARDIAC STIMULANTS EXCL. CARDIAC GLYCOSIDES > C01CA Adrenergic and dopaminergic agents > C01CA24 Epinephrine
- Anatomical Therapeutic Chemical (ATC) classification > R RESPIRATORY SYSTEM > R01 NASAL PREPARATIONS > R01A DECONGESTANTS AND OTHER NASAL PREPARATIONS FOR TOPICAL USE > R01AA Sympathomimetics, plain > R01AA14 Epinephrine
- Anatomical Therapeutic Chemical (ATC) classification > R RESPIRATORY SYSTEM > R03 DRUGS FOR OBSTRUCTIVE AIRWAY DISEASES > R03A ADRENERGICS, INHALANTS > R03AA Alpha- and beta-adrenoreceptor agonists > R03AA01 Epinephrine
- Anatomical Therapeutic Chemical (ATC) classification > S SENSORY ORGANS > S01 OPHTHALMOLOGICALS > S01E ANTIGLAUCOMA PREPARATIONS AND MIOTICS > S01EA Sympathomimetics in glaucoma therapy > S01EA01 Epinephrine
- USP drug classification > Respiratory Tract/Pulmonary Agents > Bronchodilators, Sympathomimetic > Epinephrine
- Therapeutic category of drugs in Japan > 2  Agents affecting individual organs > 24  Hormones > 245  Adrenal hormone preparations > 2451  Epinephrines
- Risk category of Japanese OTC drugs > Second-class OTC drugs > Inorganic and organic chemicals > Adrenaline (Epinephrine)
- Drug groups > Cardiovascular agent > DG01703  Cardiotonic > DG01699  Catecholamine cardiotonic > DG00013  Epinephrine
- Drug groups > Cardiovascular agent > DG01456  Adrenergic receptor agonist > DG00013  Epinephrine
- Drug groups > Cardiovascular agent > DG01951  Catecholamine adrenergic receptor agonist > DG00013  Epinephrine
- Drug groups > Metabolizing enzyme substrate > DG01592  COMT substrate > DG00013  Epinephrine
- Drug groups > Metabolizing enzyme substrate > DG02917  MAO substrate > DG00013  Epinephrine
- Target-based classification of drugs > G Protein-coupled receptors > Rhodopsin family > Adrenaline > ADRA1
- Target-based classification of drugs > G Protein-coupled receptors > Rhodopsin family > Adrenaline > ADRA2
- Target-based classification of drugs > G Protein-coupled receptors > Rhodopsin family > Adrenaline > ADRB
- Drugs listed in the Japanese Pharmacopoeia > Chemicals
- New drug approvals in Europe [br08329.html] > European public assessment reports (EPAR) authorised medicine
- Drug metabolizing enzymes and transporters [br08309.html] > Drug metabolizing enzymes
- Prodrugs [br08324.html]

## Comment
- Catecholamine derivative
- Same as: C00788
- Therapeutic category: 2451
- ATC code: A01AD01 B02BC09 C01CA24 R01AA14 R03AA01 S01EA01
- Chemical structure group: DG00013
- Product (DG00013): D00095<JP/US> D02149<US>
- Product (mixture): D04052<JP/US> D11290<JP/US> D11569<US>

## Cross-references
- CAS: 51-43-4
- PubChem: 7847163
- ChEBI: 28918
- PDB-CCD: ALE[PDBj]
- LigandBox: D00095
- NIKKAJI: J9.224J
